Compound: Inokosterone
KEGG compound C08819

[Properties]
* Formula: C27H44O7
* Exact mass: 480.3087
* Mol weight: 480.63

[Classification]
* Lipids > ST  Sterol lipids > ST01 Sterols > ST0101 Cholesterol and derivatives
* Phytochemical compounds > Terpenoids > Steroids > Cholestane

[Cross-references]
* CAS: 15130-85-5
* PubChem: 11012
* ChEBI: 27495
* LIPIDMAPS: LMST01010194
* KNApSAcK: C00003655
* J-GLOBAL: J39.047J
